Organism: Bacillus subtilis 168
Source: SubtiWiki

Genes in order:
1. yphE (BSU_22820): unknown
2. yphF (BSU_22810): unknown

Repressed by: abrB

Operon: yphE to yphF operon
